Caption: Overview of the metabolic pathways of metabolites during the single and co-fermentation of L. sakei and S. carnosus
Paper: Comparative Effects of the Single and Binary Fermentations of Latilactobacillus sakei and Staphylococcus carnosus on the Growth and Metabolomic Profiles of Fermented Beef Sausages. Xuan Li, et al. Microorganisms. 2025 Jul;13(7). PMC12299760, F5
Pathway figure: Metabolic pathways of metabolites during the single and co-fermentation of L
